MPPED1 (metallophosphoesterase domain containing 1)
Signalling relations curated in SPIKE. Organism: Homo sapiens.

- Interacts with: DISC1 (Y2H) [PMID 17043677, 17145710]